Pathway figure: Enhanced MET translation and signaling sustains K-Ras driven proliferation under anchorage-independent growth conditions
Paper: Enhanced MET translation and signaling sustains K-Ras driven proliferation under anchorage-independent growth conditions. Saori Fujita-Sato, et al. Cancer Res. ;75(14):2851-2862. PMC4506276, F7
Candidate Homo sapiens genes, from OCR of the figure and alias matching: SMC3, HGF, IL6, SOS1, EIF4E, EIF4E2, EIF4E3, CTAA1, LNPEP, SERPINB6, HACD1, CAP1, SORBS1, BRD4, CAP2, MAP2K7, MAP2K1, MAP2K2, KRAS

Caption: K-Ras/MEK signaling pathway positively regulates Met mRNA levels. Met mRNA is translated by the eIF4F complex (eIF4E and eIF4G) via cap-dependent translation (left). In anchorage-independent culture conditions, enhanced Mettranslation increases Met expression. Increased Met expression results in increased cell proliferation (middle). In anchorage independent culture conditions under K-Ras ablation, Met protein expression is decreased due to Met mRNA down-regulation even with enhanced Met translation. Down-regulation of Met signaling results in the suppression of cell proliferation.
